# (+)-Mecambroline
KEGG compound C09589

[Properties]
- Formula: C18H17NO3
- Exact mass: 295.1208
- Mol weight: 295.3325

[Classification]
- Phytochemical compounds > Alkaloids > Alkaloids derived from tyrosine > Isoquinoline alkaloids

[Cross-references]
- CAS: 3466-56-6
- PubChem: 11780
- ChEBI: 30
- KNApSAcK: C00001887
- 3DMET: B03107
- NIKKAJI: J15.084C
